Organism: Alcanivorax borkumensis (strain ATCC 700651 / DSM 11573 / NCIMB 13689 / SK2)

Sub-pathway: L-methionine from L-homocysteine (MetE route)
Step 1 of 1: 5-methyltetrahydropteroyltriglutamate--homocysteine methyltransferase, gene metE (ABO_0861), UniProt Q0VR89, EC 2.1.1.14
  5-methyltetrahydropteroyltri-L-glutamate + L-homocysteine = tetrahydropteroyltri-L-glutamate + L-methionine [RHEA:21196]
  Cofactors: Zn(2+)
  Function: Catalyzes the transfer of a methyl group from 5-methyltetrahydrofolate to homocysteine resulting in methionine formation.
  Evidence for the pathway: by sequence model

Pathway: L-methionine biosynthesis via de novo pathway (amino-acid biosynthesis) in Alcanivorax borkumensis (strain ATCC 700651 / DSM 11573 / NCIMB 13689 / SK2).
